Organisms with evidence: Thauera aromatica, Aromatoleum toluolicum
Source: MetaCyc

Reactions in order:
1. toluene + fumarate => (R)-2-benzylsuccinate (EC 4.1.99.11)
   enzyme: benzylsuccinate synthase [Thauera aromatica], encoded by bssC (O87942) + bssB (O87944) + bssA (O87943); inhibited by benzyl alcohol, benzaldehyde
   enzyme: benzylsuccinate synthase [Azoarcus sp. T], encoded by bssA (Q8VPT7) + bssB (Q8VPT6) + bssC (Q8VPT8)
2. succinyl-CoA + (R)-2-benzylsuccinate <=> succinate + (R)-benzylsuccinyl-CoA (EC 2.8.3.15)
   enzyme: succinyl-CoA:benzylsuccinate CoA-transferase [Thauera aromatica], encoded by bbsE (Q9KJF0) + bbsF (Q9KJE9)
3. (R)-benzylsuccinyl-CoA + an oxidized electron-transfer flavoprotein + H+ => (E)-2-benzylidenesuccinyl-CoA + a reduced electron-transfer flavoprotein (EC 1.3.8.3)
   enzyme: benzylsuccinyl-CoA dehydrogenase [Thauera aromatica], encoded by bbsG (Q9KJE8); cofactors: FAD; inhibited by S-benzylsuccinyl-CoA
4. (E)-2-benzylidenesuccinyl-CoA + H2O => 2-carboxymethyl-3-hydroxyphenylpropanoyl-CoA (EC 4.2.1.180)
   enzyme: 2-carboxymethyl-3-hydroxyphenylpropanoyl-CoA dehydratase [Thauera aromatica], encoded by bbsH (Q9KJE7)
5. 2-carboxymethyl-3-hydroxyphenylpropanoyl-CoA + NAD+ => benzoylsuccinyl-CoA + NADH + H+ (EC 1.1.1.429)
   enzyme: 2-carboxymethyl-3-hydroxyphenylpropanoyl-CoA dehydrogenase [Thauera aromatica], encoded by bbsC (Q9KJF2) + bbsD (Q9KJF1)
6. benzoylsuccinyl-CoA + coenzyme A => benzoyl-CoA + succinyl-CoA (EC 2.3.1.310)
   enzyme: benzoylsuccinyl-CoA thiolase [Thauera aromatica], encoded by bbsB (Q9KJF3)

Genes (10): bssC, bssB, bssA, bbsE, bbsF, bbsG, bbsH, bbsC, bbsD, bbsB

This is the pathway toluene degradation to benzoyl-CoA (anaerobic)

Identifier: PWY-81
Synonyms: toluene oxidation (anaerobic)
Pathway class: Toluene Degradation
Part of: anaerobic aromatic compound degradation (Thauera aromatica); toluene degradation VI (anaerobic)
Linked pathways: benzoyl-CoA -> benzoyl-CoA degradation II (anaerobic)
Expected taxonomic range: Pseudomonadota
Key reactions: benzylsuccinate synthase
